Transcription factor: HMGN1 (high mobility group nucleosome binding domain 1)
Species: Homo sapiens
Database: TRRUST v2
Content: regulatory links found by sentence-based text mining and checked by hand

Targets, direction not stated (3):
- FOS (Fos proto-oncogene, AP-1 transcription factor subunit): PMID 17938209
- PCNA (proliferating cell nuclear antigen): PMID 22393258
- TFF1 (trefoil factor 1): PMID 17938209
